Pathway figure: DEGs in cell cycle pathway Up-regulated and down-regulated DEGs are highlighted in red and green, respectively
Paper: An RNA-seq-based Gene Expression Profiling of Radiation-induced Tumorigenic Mammary Epithelial Cells. Lina Ma, et al. Genomics Proteomics Bioinformatics. 2012 Dec;10(6):326-335. PMC5054714, Supplementary Figure S2
Automatic matches of the figure's words to Homo sapiens gene names (unchecked): TGFB1, PRKDC, ATR, PTTG2, SMAD4, RB1, CHEK2, MAD2L1, YWHAG, PCNA, CCNE2, CCND3, CCNA2, CCNB2, CCNB3, CCNH, CDK2, CDC14A, TFDP1, RBL1, UBE2F

Caption: DEGs in cell cycle pathway Up-regulated and down-regulated DEGs are highlighted in red and green, respectively. Color intensity indicates the level of gene expression. “+p” means phosphorylation. “−p” means dephosphorylation. “+u” means ubiquitination. “e” means expression.
